Retinal cone rhodopsin-sensitive cGMP 3',5'-cyclic phosphodiesterase subunit gamma (gene PDE6H, UniProt P22571, BMDBP00433)

Organism: Bos taurus
Type: enzyme
General function: Involved in 3',5'-cyclic-nucleotide phosphodiesterase a
Specific function: Participates in processes of transmission and amplification of the visual signal. cGMP-PDEs are the effector molecules in G-protein-mediated phototransduction in vertebrate rods and cones.

Associated metabolites:
Cyclic GMP; Guanosine monophosphate